# peptidyl-Asp metalloendopeptidase
KEGG ortholog K23743
EC: 3.4.24.33

Functional classification:
- KEGG Orthology (KO) > Brite Hierarchies > Protein families: metabolism > Peptidases and inhibitors
- Enzymes > 3. Hydrolases > 3.4  Acting on peptide bonds (peptidases) > 3.4.24  Metalloendopeptidases > 3.4.24.33  peptidyl-Asp metalloendopeptidase
- Peptidases and inhibitors > Metallo peptidases > Family M72

References:
- Ingrosso D et al. Specificity of endoproteinase Asp-N (Pseudomonas fragi): cleavage at glutamyl residues in two proteins. Biochem Biophys Res Commun 162:1528-34 (1989) PMID:2669754
